Organism: Homo sapiens
Source: CORUM
Cell line: HEK 293T cells
Purification: anti bait coimmunoprecipitation
Reference: PMID 11894096

Subunits (3):
- SH3KBP1 (SH3 domain containing kinase binding protein 1): SH3 domain-containing kinase-binding protein 1
- SH3GL3 (SH3 domain containing GRB2 like 3, endophilin A3): Endophilin-A3
- CBL (Cbl proto-oncogene): E3 ubiquitin-protein ligase CBL

Complex: CIN85-SH3GL3-CBL complex
Functions: endocytosis; vesicle budding from membrane; cell surface receptor protein tyrosine kinase signaling pathway; vesicle organization
